SynGO synapse annotation of Tiam1
Organism: Rattus norvegicus
Type: Gene Ontology causal activity model
Rationale: Figure 1E: "Postembedding immunogold EM labeling of Tiam1 at asymmetric axospinous synapses from adult rat hippocampus. Arrows point to gold particles coding for Tiam1 at the postsynaptic density (PSD) in dendritic spines" "To determine more rigorously whether Tiam1 concentrates at synapses, we performed immunogold electron microscopy (EM) on adult rat brain and found that, in the SR of CA1 hippocampus, Tiam1 is localized postsynaptically (Figure 1E). Quantitative analysis revealed that the highest density of Tiam1 labeling is at the synaptic junction, closely associated with the postsynaptic density (PSD) (Figure 1F)." 11/12/2017 Pim - The authors note: " The PHn-CC-Ex domain of Tiam1 has previously been shown to act in a specific dominant-negative manner (Kawauchi et al., 2003, Stam et al., 1997), most likely by binding to Tiam1-interacting proteins and thereby blocking the recruitment of endogenous Tiam1 to the plasma membrane where Tiam1 is active (Michiels et al., 1997)." In the immuno-EM pictures gold particles are shown very close to the PSD membrane. Interaction with the NMDA receptor that is localized in the PSD membrane. Tiam1 has membrane interacting PH-domains. Together I think it is safe to infer a plasma membrane localization for the Tiam1 protein.. Experimental description: "To determine more rigorously whether Tiam1 concentrates at synapses, we performed immunogold electron microscopy (EM) on adult rat brain"

Annotated activities:
1. activity of Tiam1 [PMID 15721239]
   occurs in: extrinsic component of postsynaptic density membrane (part of glutamatergic synapse (part of hippocampal formation)) [PMID 15721239]

Gene products: Tiam1